The biological synthesis pathway of HA in Streptococcus zooepidemicus
Microbial production of hyaluronic acid: current state, challenges, and perspectives. Long Liu, et al. Microb Cell Fact. 2011;10:99-99. PMC3239841, F2
